Organism: Salmo salar
EC: 4.1.2.13
Specific function: Plays a key role in glycolysis and gluconeogenesis.
Domains: Glycolytic (PF00274)

Reactions:
Dihydroxyacetone phosphate + D-Erythrose 4-phosphate = Sedoheptulose 1,7-bisphosphate (experimental data; R01829)
Dihydroxyacetone phosphate + Glyceraldehyde 3-phosphate = Fructose 1,6-bisphosphate (experimental data; R01068)
reaction R01068 (experimental data)
reaction R01070 (experimental data)
reaction R01829 (experimental data)
reaction R02568 (experimental data)

Pathways:
Biosynthesis of amino acids (map01230); Carbon metabolism (map01200); Fructose and mannose metabolism (map00051); glycolysis; Glycolysis / Gluconeogenesis (map00010); Pentose phosphate pathway (map00030)

Gene Ontology:
Biological process: glycolysis
Molecular function: fructose-bisphosphate aldolase activity

References:
PMID 19878547, PMID 23786287

Protein: Fructose-bisphosphate aldolase A (gene (REFSEQ) ALDOLASE A, UniProt B5DGM7, HMDBP13160); also called Muscle-type aldolase